Reaction: Igg (MNXM164841) [side 1] = Igg (MNXM164841) [side 2]
Mass and charge balanced. Transport between compartments.
Compounds:
- Igg (MNXM164841; biggM:igg)

The same reaction in each source database:
- BiGG: Igg[g] [model boundary] = Igg[g] [Golgi]

Names: DM igg

Source identifiers: BiGG DM_igg_g
MetaNetX MNXR142769
